C1a-C2b:*-C6a:C5a-C2c; C5a-C2c:*-*:C1a+C6a+O5a-C2b+C6a+O1a
KEGG reaction class RC03119 (atom-type changes at the reaction centre, the different atoms and the matched atoms)

Substrate-product pairs
* Pyruvate / 2-Hydroxyethylenedicarboxylate

Reactions
* Pyruvate + CO2 <=> 2-Hydroxyethylenedicarboxylate (R00219)

Pathways
* Pyruvate metabolism (rn00620)
